A biochemical reaction

Equation
beta-D-Glucuronosyl-(1->4)-N-acetyl-alpha-D-glucosaminylproteoglycan + UDP-N-acetyl-alpha-D-glucosamine <=> UDP + N-Acetyl-alpha-D-glucosaminyl-(1->4)-beta-D-glucuronosyl-(1->4)-N-acetyl-alpha-D-glucosaminylproteoglycan

Compounds
- UDP (C00015, C9H14N2O12P2)
- UDP-N-acetyl-alpha-D-glucosamine (C00043, C17H27N3O17P2)
- beta-D-Glucuronosyl-(1->4)-N-acetyl-alpha-D-glucosaminylproteoglycan (C15573, C14H22NO12R)
- N-Acetyl-alpha-D-glucosaminyl-(1->4)-beta-D-glucuronosyl-(1->4)-N-acetyl-alpha-D-glucosaminylproteoglycan (C15574)

Substrate-product pairs
- UDP / UDP-N-acetyl-alpha-D-glucosamine (RC00005)
- beta-D-Glucuronosyl-(1->4)-N-acetyl-alpha-D-glucosaminylproteoglycan / N-Acetyl-alpha-D-glucosaminyl-(1->4)-beta-D-glucuronosyl-(1->4)-N-acetyl-alpha-D-glucosaminylproteoglycan (RC00049)

This reaction is UDP-N-acetyl-D-glucosamine:beta-D-glucuronosyl-(1->4)-N-acetyl-alpha-D-glucosaminyl-proteoglycan 4-alpha-N-acetylglucosaminyltransferase.
KEGG reaction R07334

Enzymes
- glucuronosyl-N-acetylglucosaminyl-proteoglycan 4-alpha-N-acetylglucosaminyltransferase (EC 2.4.1.224)

Cross-references
- RHEA: 16216
